TSC1
Organism: Homo sapiens
Identifier: Q86WV8

Regulation collected from pathway and interaction resources:
Binding partners, no direction known: MYLIP [HuRI, IntAct; PMID 32296183, 32814053]; SPAG8 [HuRI, IntAct; PMID 32296183, 32814053]

Intercellular roles and location: intracellular
SIGNOR pathways: Insulin Signaling
NetPath pathways: Tumor necrosis factor (TNF) alpha
SignaLink pathways: WNT